Pathway figure: Molecular mechanisms involved in atherogenic effects of Cd exposure
Paper: Association between Heavy Metals, Metalloids and Metabolic Syndrome: New Insights and Approaches. Airton C. Martins, et al. Toxics. 2023 Aug;11(8). PMC10459190, F2
Automatic matches of the figure's words to Homo sapiens gene names (unchecked): PON1, ICAM1, VCAM1, JAK2, STAT3, NLRP3

Caption: Molecular mechanisms involved in atherogenic effects of Cd exposure. Cd-induced ROS overproduction promotes LDL oxidation and oxLDL internalization by macrophages, resulting in foam cell formation. LDL oxidation is also aggravated by Cd-induced PON1 inhibition. Up-regulated expression of adhesion molecules including ICAM1 and VCAM1 following Cd exposure increases monocyte adhesion and infiltration, with their subsequent transformation to foam cells. Proinflammatory effect of Cd also contributes to atherogenesis through promotion of TMAO-induced NF-κB and subsequent NLRP3 inflammasome activation, as well as JAK2/STAT3-dependent M1 macrophage (Mφ) polarization. Finally, Cd-induced alterations of gut microbiota composition along with increased gut wall permeability results in an increase in circulating LPS levels, also promoting proinflammatory signaling. Different colors (pink, grey, blue, yellow) are indicative of distinct pathways for better visualization. Red and blue arrows show the increase and decrease effects
